MNXR186830: reaction in the MetaNetX namespace

Reaction: CD-SP-2Fe2S-Complex (MNXM1101010) = CD-2S-SP-Complex (MNXM1101019) + 2 Fe(3+) (MNXM1370984)
Not balanced or not checked.
Compounds:
- CD-SP-2Fe2S-Complex (MNXM1101010; seedM:cpd36350)
- CD-2S-SP-Complex (MNXM1101019; seedM:cpd36412)
- Fe(3+) (MNXM1370984; chebi:29034), Fe, charge 3, SMILES [Fe+3]

The same reaction in each source database:
- ModelSEED rxn46360: 2 Fe+3 + CD-2S-SP-Complex = CD-SP-2Fe2S-Complex
